Putative ATP-dependent 6-phosphofructokinase isozyme 2 (gene PFKB, UniProt P9WID3, HMDBP13037); also called ATP-PFK 2, Phosphofructokinase 2, Phosphohexokinase 2

Organism: Mycobacterium tuberculosis H37Rv
EC: 2.7.1.11, 2.7.1.144
Specific function: Catalyzes the phosphorylation of D-fructose 6-phosphate to fructose 1,6-bisphosphate by ATP, the first committing step of glycolysis.
Domains: PfkB (PF00294)

Pathways
Biosynthesis of amino acids (map01230); Biosynthesis of secondary metabolites (map01110); Carbon metabolism (map01200); Fructose and mannose metabolism (map00051); Galactose metabolism (map00052); glycolysis; Glycolysis / Gluconeogenesis (map00010); Methane metabolism (map00680); Microbial metabolism in diverse environments (map01120); Pentose phosphate pathway (map00030)

Gene Ontology
Cellular component: cytosol
Molecular function: 6-phosphofructokinase activity; ATP binding; metal ion binding; phosphofructokinase activity

References
PMID 9634230, PMID 21969609, PMID 11416222, PMID 12953092, PMID 16931093, PMID 18474359, PMID 18400743, PMID 20066036